Reaction: UDP-N-acetyl-alpha-D-glucosamine:trans,octacis-decaprenyl-phosphate N-acetylglucosaminephosphotransferase
KEGG reaction R10137

Equation
UDP-N-acetyl-alpha-D-glucosamine + Decaprenol phosphate <=> UMP + N-Acetyl-alpha-D-glucosaminyl-diphospho-trans,octacis-decaprenol

Compounds
UDP-N-acetyl-alpha-D-glucosamine (C00043, C17H27N3O17P2)
UMP (C00105, C9H13N2O9P)
Decaprenol phosphate (C02970, C50H83O4P)
N-Acetyl-alpha-D-glucosaminyl-diphospho-trans,octacis-decaprenol (C20390, C58H97NO12P2)

Substrate-product pairs
UDP-N-acetyl-alpha-D-glucosamine / UMP (RC00002)
Decaprenol phosphate / N-Acetyl-alpha-D-glucosaminyl-diphospho-trans,octacis-decaprenol (RC00002)

Enzymes
UDP-N-acetylglucosamine---decaprenyl-phosphate N-acetylglucosaminephosphotransferase (EC 2.7.8.35)

Orthologs
UDP-GlcNAc:undecaprenyl-phosphate/decaprenyl-phosphate GlcNAc-1-phosphate transferase (wecA, tagO, K02851): E. coli rfe

Comment
Same as: R12075

Cross-references
RHEA: 34074
